an L-cysteinyl-[PCP2 domain within HctF NRPS] (cpd48702) in ModelSEED biochemistry

formula C17H32N4O9PR2S2, charge 1; SMILES *[NH2+][C@@H](COP(=O)([O-])OCC(C)(C)[C@@H](O)C(=O)NCCC(=O)NCCSC(=O)[C@@H]([NH3+])CS)C(*)=O

MetaCyc Cys-HctF-PCP2

Formed in:
- ATP + L-Cysteine + a holo PCP2 domain within [HctF NRPS] <=> PPi + AMP + an L-cysteinyl-[PCP2 domain within HctF NRPS] (rxn58305)
Consumed in:
- NADP + an L-cysteinyl-[PCP2 domain within HctF NRPS] + hectochlorin intermediate-[HctF NRPS] 1 <=> H2O + NADPH + 2 H+ + a holo PCP2 domain within [HctE NRPS] + hectochlorin intermediate-[HctF NRPS] 2 (rxn57862)